Reaction class: N1a-N1b:*-C1c:C1a-C1a
KEGG reaction class RC00554 (atom-type changes at the reaction centre, the different atoms and the matched atoms)

Substrate-product pairs:
* Methylamine / N-Methyl-L-glutamate
* Methylamine / N-Methyl-L-alanine

Reactions:
* Methylamine + L-Glutamate <=> Ammonia + N-Methyl-L-glutamate (R01586)
* N-Methyl-L-alanine + H2O + NADP+ <=> Pyruvate + Methylamine + NADPH + H+ (R01584)

Pathways:
* Methane metabolism (rn00680)
* Metabolic pathways (rn01100)
* Microbial metabolism in diverse environments (rn01120)

Orthologs:
* methylamine---glutamate N-methyltransferase subunit A [EC:2.1.1.21] (K22081)
* methylamine---glutamate N-methyltransferase subunit B [EC:2.1.1.21] (K22082)
* methylamine---glutamate N-methyltransferase subunit C [EC:2.1.1.21] (K22083)
